Pathway figure: MOLECULAR MECHANISMS OF PHARMACONUTRIENTS
Paper: MOLECULAR MECHANISMS OF PHARMACONUTRIENTS. R Santora, et al. J Surg Res. ;161(2):288-294. PMC2873074, F1
Possible Homo sapiens genes, matched automatically to the figure's text: FOSL1, JUND, JUNB, JUN, FOS, FOSL2, FOSB

Caption: Following gut ischemia/reperfusion (IR), the proinflammatory transcription factor, AP-1, is increased, as is the downstream, proinflammatory enzyme iNOS. Both are associated with gut inflammation, mucosal injury, and dysfunction. When the enteral nutrient, arginine, is added to the hypoperfused gut, iNOS expression and AP-1 DNA-binding activity are further increased. Arginine is a known precursor to iNOS, but the mechanism by which arginine increases AP-1 is unknown. There is a recently described, NO-mediated protein kinase G pathway that may explain the increase in AP-1 by arginine. PPARγ is believed to inhibit the proinflammatory pathway at the level of AP-1, protecting the hypoperfused gut. Glutamine increases PPARγ DNA-binding activity and may be a novel PPARγ agonist. When PPAR γ is activated, it heterodimerizes with the retinoic acid receptor (RXR) and then binds to the peroxisome proliferator response element (PPRE), resulting in target gene expression.
